Type: protein
Organism: Homo sapiens

Targets:
- [this protein] up-regulates Platelet_aggregation (phenotype) (indirect). PMID 16418530
- [this protein] is a component of Fibrinogen (complex). PMID 25427968

Regulator: FGB
Identifier: P02675
Protein name: Fibrinogen beta chain